One subsystem of Kim2021 - Development of a Genome-Scale Metabolic Model and Phenome Analysis of the Probiotic Escherichia coli Strain Nissle 1917 (BioModels BIOMD0000001062), a genome-scale metabolic model of Escherichia coli: 3 reactions and 3 genes.
The model assigns no subsystems; reactions are grouped by the KEGG pathway of their KEGG reaction, so a group may be only a fragment of its pathway.

- 1D-myo-Inositol 1-phosphate + H2O => Myo-Inositol + Phosphate in the cytosol. Myo-inositol 1-phosphatase (EC 3.1.3.25), encoded by suhB. Rhea 27670, 27671; KEGG R01185; MetaNetX MNXR101570.
- 2-Deoxy-5-keto-D-gluconic acid 6-phosphate => Dihydroxyacetone phosphate + Malonate semialdehyde in the cytosol. 2-Deoxy-5-keto-D-gluconate 6-phosphate aldolase (EC 4.1.2.29), encoded by ECOLIN_RS20830. Rhea 13177, 13179; KEGG R05378; MetaNetX MNXR97072.
- Dihydroxyacetone phosphate <=> Glyceraldehyde 3-phosphate in the cytosol. Triose-phosphate isomerase (EC 5.3.1.1), encoded by tpiA. Rhea 18587, 18588; KEGG R01015; MetaNetX MNXR104918.

Subsystem: Inositol phosphate metabolism